Drug group: Insulin analog
KEGG drug group DG01801

[Class]
Antidiabetic agent
DG01636  Insulin and analog

[Members]
Insulin analog, fast-acting
D04477  Insulin lispro (USP/INN); Insulin lispro (genetical recombination) (JAN); Insulin lispro (genetical recombination) [Insulin lispro Biosimilar 1] (JAN)  <JP/US>
D04475  Insulin aspart (USP/INN); Insulin aspart (genetical recombination) (JP17)  <JP/US>
D04540  Insulin glulisine (USAN/INN); Insulin glulisine (genetical recombination) (JAN)  <JP/US>
Insulin analog, long-acting
D03250  Insulin glargine (USAN/INN); Insulin glargine (genetical recombination) (JP17); Insulin glargine (genetical recombination) [Insulin glargin biosimilar 1] (JAN); Insulin glargine (genetical recombination) [Insulin glargin biosimilar 2] (JAN)  <JP/US>
D04539  Insulin detemir (USAN/INN); Insulin detemir (genetical recombination) (JAN)  <JP/US>
D09727  Insulin degludec (USAN/INN); Insulin degludec (genetical recombination) (JAN)  <JP/US>
D10473  Insulin peglispro (USAN/INN)
